PTPMT1, protein tyrosine phosphatase, mitochondrial 1 (Macaca mulatta)

Lipid-related gene in the LIPID MAPS Proteome Database (LMP014744). Gene ID 713104. UniProt F6ZLY2.

Alternate names: protein-tyrosine phosphatase mitochondrial 1;
Map Location: chromosome:14
GO function: protein tyrosine phosphatase activity (IEA); protein tyrosine/serine/threonine phosphatase activity (IEA)
Domains: Dual specificity phosphatase; Dual specificity phosphatase, catalytic domain; Protein-tyrosine phosphatase, active site; Protein-tyrosine phosphatase-like; Protein-tyrosine/Dual specificity phosphatase